Compound: Chondroitin 4-sulfate
KEGG compound C00634
Also called: Chondroitin sulfate A; Chondroitin 4'-sulfate

[Properties]
  Formula: (C14H21NO14S)n

[Reactions]
  3'-Phosphoadenylyl sulfate + Chondroitin <=> Adenosine 3',5'-bisphosphate + Chondroitin 4-sulfate (R02180, EC 2.8.2.5)
  3'-Phosphoadenylyl sulfate + Chondroitin 4-sulfate <=> Adenosine 3',5'-bisphosphate + Chondroitin 4,6-sulfate (R10869, EC 2.8.2.33)
  Chondroitin 4-sulfate <=> n 4-Deoxy-beta-D-gluc-4-enuronosyl-(1,3)-N-acetyl-D-galactosamine 4-sulfate (R10870, EC 4.2.2.20, 4.2.2.21)

[Pathways]
  Glycosaminoglycan degradation (map00531)
  Metabolic pathways (map01100)
  Malaria (map05144)

[Modules]
  Chondroitin sulfate degradation (M00077)

[Comment]
  Same as: D00080

[Cross-references]
  CAS: 24967-93-9
  PubChem: 3907
  NIKKAJI: J290.949I
